ADP-L-glycero-beta-D-manno-heptose biosynthesis in Vibrio cholerae serotype O1 (strain M66-2)

Class: Nucleotide-sugar biosynthesis

Sub-pathway: ADP-L-glycero-beta-D-manno-heptose from D-glycero-beta-D-manno-heptose 7-phosphate
Step 1 of 4: Bifunctional protein HldE, gene hldE (VCM66_2360), UniProt C3LQY0, EC 2.7.1.167, 2.7.7.70
  D-glycero-beta-D-manno-heptose 7-phosphate + ATP = D-glycero-beta-D-manno-heptose 1,7-bisphosphate + ADP + H(+) [RHEA:27473]
  D-glycero-beta-D-manno-heptose 1-phosphate + ATP + H(+) = ADP-D-glycero-beta-D-manno-heptose + diphosphate [RHEA:27465]
  Function: Catalyzes the phosphorylation of D-glycero-D-manno-heptose 7-phosphate at the C-1 position to selectively form D-glycero-beta-D-manno-heptose-1,7-bisphosphate.
  Function: Catalyzes the ADP transfer from ATP to D-glycero-beta-D-manno-heptose 1-phosphate, yielding ADP-D-glycero-beta-D-manno-heptose.
  Evidence for the pathway: by sequence model
Step 3 of 4: Bifunctional protein HldE, gene hldE (VCM66_2360), UniProt C3LQY0, EC 2.7.1.167, 2.7.7.70
  D-glycero-beta-D-manno-heptose 7-phosphate + ATP = D-glycero-beta-D-manno-heptose 1,7-bisphosphate + ADP + H(+) [RHEA:27473]
  D-glycero-beta-D-manno-heptose 1-phosphate + ATP + H(+) = ADP-D-glycero-beta-D-manno-heptose + diphosphate [RHEA:27465]
  Function: Catalyzes the phosphorylation of D-glycero-D-manno-heptose 7-phosphate at the C-1 position to selectively form D-glycero-beta-D-manno-heptose-1,7-bisphosphate.
  Function: Catalyzes the ADP transfer from ATP to D-glycero-beta-D-manno-heptose 1-phosphate, yielding ADP-D-glycero-beta-D-manno-heptose.
  Evidence for the pathway: by sequence model
Step 4 of 4: ADP-L-glycero-D-manno-heptose-6-epimerase, gene hldD (VCM66_0228), UniProt C3LQK1, EC 5.1.3.20
  ADP-D-glycero-beta-D-manno-heptose = ADP-L-glycero-beta-D-manno-heptose [RHEA:17577]
  Cofactors: NADP(+)
  Function: Catalyzes the interconversion between ADP-D-glycero-beta-D-manno-heptose and ADP-L-glycero-beta-D-manno-heptose via an epimerization at carbon 6 of the heptose.
  Evidence for the pathway: by sequence model
